Protein-Arginine-Phosphates (cpd37034) in ModelSEED biochemistry

formula C6H13N4O4PR2, charge 0; SMILES *[NH2+][C@@H](CCC[NH+]=C(N)NP(=O)([O-])[O-])C(*)=O

Synonyms: N(omega)-phospho-L-arginine residue; a [protein]-L-arginine phosphate; a [protein]-Nomega-phospho-L-arginine

MetaCyc Protein-Arginine-Phosphates; ChEBI 83226

Formed in:
- ATP + Protein-L-Arginines <=> ADP + H+ + Protein-Arginine-Phosphates (rxn43913, EC 2.7.14.1)
Consumed in:
- H2O + Protein-Arginine-Phosphates <=> Phosphate + Protein-L-Arginines (rxn46329, EC 3.9.1.2)